Ortholog: extracellular matrix protein 2
KEGG ortholog K08119
Symbol: ECM2

Functional classification:
- KEGG Orthology (KO) > Brite Hierarchies > Protein families: signaling and cellular processes > Proteoglycans
- Proteoglycans > Extracellular matrix (ECM) proteoglycans > Small leucine-rich proteoglycan (SLRP) family > class I

Genes in model organisms:
- Homo sapiens (human): ECM2
- Mus musculus (house mouse): Ecm2
- Rattus norvegicus (rat): Ecm2
- Danio rerio (zebrafish): si:dkey-6n6.1, ecm2, si:dkey-32e6.6

References:
- Nishiu J et al. Identification of a novel gene (ECM2) encoding a putative extracellular matrix protein expressed predominantly in adipose and female-specific tissues and its chromosomal localization to 9q22.3. Genomics 52:378-81 (1998) PMID:9790758
